EC 2.1.1.245: 5-methyltetrahydrosarcinapterin:corrinoid/iron-sulfur protein Co-methyltransferase (BRENDA)
Reaction: a [methyl-Co(III) corrinoid Fe-S protein] + tetrahydrosarcinapterin = a [Co(I) corrinoid Fe-S protein] + 5-methyltetrahydrosarcinapterin
Class: Transferases > Transferring one-carbon groups > Methyltransferases
Synonyms: AcdS, acetyl-CoA decarbonylase/synthase complex, C/Fe-S enzyme, cdhD, CdhD1, cdhE, CH3-H4pteridine:cob(I)amide-protein methyltransferase, methyltetrahydrofolate:corrinoid/iron-sulfur protein methyltransferase, MeTr
MetaCyc pathways: methanogenesis from acetate

Protein:
- Moorella thermoacetica, Methanosarcina barkeri [Seravalli 1999, Grahame 1996]
- cdhD1 (Q50538), cdhE1 (Q50539) (cdhD1 (Q50538): CdhD1; genes cdhD and cdhE; cdhE1 (Q50539): CdhE1; genes cdhD and cdhE); Methanosarcina thermophila [Maupin-Furlow 1996]
- cdhE (O29871); Archaeoglobus fulgidus [Dai 1998]

Reaction and mechanism:
- a [methyl-Co(III) corrinoid Fe-S protein] + tetrahydrosarcinapterin = a [Co(I) corrinoid Fe-S protein] + 5-methyltetrahydrosarcinapterin (random Bi-Bi mechanism of transfer of the methyl group from (6S)-methyltetrahydrofolate to the corrinoid/iron-sulfur protein: CH3-H4folate binds to MeTr in the unprotonated form and then undergoes rapid protonation. This protonation enhances the electrophilicity of the methyl group, in agreement with a 10fold increase in the pKa at N5 of CH3-H4folate. Next, the Co(I)-CFeSP attacks the methyl group in a rate-limiting SN2 reaction to form methylcob(III)amide. Finally, the products randomly dissociate. A pH-dependent conformational change is required for methyl transfer in the forward and reverse directions, a rate-limiting ionization of MeTr, not of CH3-H4folate, is responsible for the pH dependence of the methyl transfer reaction); Moorella thermoacetica [Seravalli 1999]

Natural substrates and products:
- a [methyl-Co(III) corrinoid Fe-S protein] + tetrahydrosarcinapterin <=> a [Co(I) corrinoid Fe-S protein] + 5-methyltetrahydrosarcinapterin (a pH-dependent conformational change is required for methyl transfer in the forward and reverse directions, but this step is not rate-limiting); Moorella thermoacetica [Seravalli 1999]
- a [methyl-Co(III) corrinoid Fe-S protein] + tetrahydrosarcinapterin <=> a [Co(I) corrinoid Fe-S protein] + 5-methyltetrahydrosarcinapterin (the reaction is performed by the intact gamma subunit and fragments of the delta subunit, components of the proteolyzed acetyl-CoA decarbonylase synthase, ACDS, complex, overview); Methanosarcina barkeri [Grahame 1996]

Substrates and products:
- reduction of the cobalt atom of the corrinoid to Co1+ by Ti(III)citrate, the gamma subunit CdhE contains the single 4Fe-4S center in the C/Fe-S enzyme; Methanosarcina thermophila [Maupin-Furlow 1996]
- the methyltetrahydrofolate:corrinoid/iron-sulfur protein methyltransferase catalyzes transfer of the N5-methyl group from (6S)-methyltetrahydrofolate, i.e. CH3-H4folate, to the cobalt center of a corrinoid/iron-sulfur protein, CFeSP, forming methylcob(III)-amide and H4folate; Moorella thermoacetica [Seravalli 1999]
- a [methyl-Co(III) corrinoid Fe-S protein] + tetrahydrosarcinapterin <=> a [Co(I) corrinoid Fe-S protein] + 5-methyltetrahydrosarcinapterin (a pH-dependent conformational change is required for methyl transfer in the forward and reverse directions, but this step is not rate-limiting, the pH-dependent protein conformational change in the ternary complex is linked to deprotonation of the active complexes); Moorella thermoacetica [Seravalli 1999]
- a [methyl-Co(III) corrinoid Fe-S protein] + tetrahydrosarcinapterin <=> a [Co(I) corrinoid Fe-S protein] + 5-methyltetrahydrosarcinapterin (structures of tetrahydrosarcinapterin and N5-methyl-tetrahydrosarcinapterin, overview. The reaction is performed by the intact gamma subunit and fragments of the delta subunit, components of the proteolyzed acetyl-CoA decarbonylase synthase, ACDS, complex, overview); Methanosarcina barkeri [Grahame 1996]
- CH3-H4SPt + cob(I)amide-protein + H+ <=> H4SPt + CH3-cob(III)amide-protein; Methanosarcina barkeri [Grahame 1996]

Metals and ions:
- Co2+ (CdhE contains approximately 4.5 mol of Fe, 2.7 mol of acid-labile sulfur, and 0.3 mol of hydroxocobalamin per mol of purified CdhE); Methanosarcina thermophila [Maupin-Furlow 1996]
- Fe2+ (CdhE contains approximately 4.5 mol of Fe, 2.7 mol of acid-labile sulfur, and 0.3 mol of hydroxocobalamin per mol of purified CdhE); Methanosarcina thermophila [Maupin-Furlow 1996]
- Fe2+ (in the iron-sulfur protein); Methanosarcina thermophila [Maupin-Furlow 1996]

Inhibitors (-):
- methylcob(III)-amide (product inhibition); Moorella thermoacetica [Seravalli 1999]
- tetrahydrofolate (product inhibition); Moorella thermoacetica [Seravalli 1999]

KM:
- single-turnover stopped-flow studies, steady-state and pre-steady-state kinetic studies at different pH values and by kinetic simulations, random Bi-Bi reaction mechanism, detailed overview; Moorella thermoacetica [Seravalli 1999]
- 0.002 mM for tetrahydrosarcinapterin (pH 7.6, 25°C); Moorella thermoacetica [Seravalli 1999]
- 0.012 mM for a [methyl-Co(III) corrinoid Fe-S protein] (pH 7.6, 25°C); Moorella thermoacetica [Seravalli 1999]

kcat:
- 14.7 s-1 for a [methyl-Co(III) corrinoid Fe-S protein] (pH 7.6, 25°C); Moorella thermoacetica [Seravalli 1999]
- 14.7 s-1 for tetrahydrosarcinapterin (pH 7.6, 25°C); Moorella thermoacetica [Seravalli 1999]

Function:
- genes cdhD and cdhE encode the delta and gamma subunits of the C/Fe-S enzyme from the CO dehydrogenase complex of Methanosarcina thermophila, the complex comprises a nickel/iron-sulfur, Ni/Fe-S, enzyme containing alpha and epsilon subunits and a corrinoid/iron-sulfur, C/Fe-S, enzyme containing gamma and delta subunits. The C/Fe-S enzyme contains one molecule of factor III in the base-off form which facilitates reduction of the cobalt atom to the Co1+ redox state, which is a requirement for methylation. The gamma subunit CdhE contains the single 4Fe-4S center in the C/Fe-S enzyme, overview; Methanosarcina thermophila [Maupin-Furlow 1996]
- genes cdhD and cdhE encode the delta and gamma subunits of the C/Fe-S enzyme from the CO dehydrogenase complex of Methanosarcina thermophila, the complex comprises a nickel/iron-sulfur, Ni/Fe-S, enzyme containing alpha and epsilon subunits and a corrinoid/iron-sulfur, C/Fe-S, enzyme containing gamma and delta subunits. The C/Fe-S enzyme purified contains one molecule of factor III in the base-off form which facilitates reduction of the cobalt atom to the Co1+ redox state, which is a requirement for methylation. The gamma subunit CdhE contains the single 4Fe-4S center in the C/Fe-S enzyme; Methanosarcina thermophila [Maupin-Furlow 1996]
- loss of acetyl-CoA synthesis activity of the beta-subunit of the enzyme complex does not influence the gamma and delta subunit activities; Methanosarcina barkeri [Grahame 1996]
- metabolism (the enzyme reaction initiates the unusual biological organometallic reaction sequence that constitutes the Wood-Ljungdahl or reductive acetyl-CoA pathway); Moorella thermoacetica [Seravalli 1999]

Subunits:
- the C/Fe-S enzyme purified contains one molecule of factor III in the base-off form which facilitates reduction of the cobalt atom to the Co1+ redox state, which is a requirement for methylation; Methanosarcina thermophila [Maupin-Furlow 1996]

pH optimum:
- 7.5 (assay at); Methanosarcina barkeri [Grahame 1996]
- 7.6 (assay at); Moorella thermoacetica, Methanosarcina thermophila [Seravalli 1999, Maupin-Furlow 1996]

Temperature optimum:
- 13 °C (assay at); Methanosarcina thermophila [Maupin-Furlow 1996]
- 25 °C (assay at); Moorella thermoacetica, Methanosarcina barkeri [Seravalli 1999, Grahame 1996]

Cloning:
- genes cdhE and cdhD, the cdhD gene is located upstream of cdhE, DNA and amino acid sequence determination and analysis, expression in Escherichia coli strain BL21(DE3); Methanosarcina thermophila [Maupin-Furlow 1996]

Purification:
- recombinant CdhD from Escherichia coli strain BL21(DE3); Methanosarcina thermophila [Maupin-Furlow 1996]
- recombinant CdhE from Escherichia coli strain BL21(DE3); Methanosarcina thermophila [Maupin-Furlow 1996]

Names used:
- AcdS (5-methyltetrahydrosarcinapterin:corrinoid/iron-sulfur protein Co-methyltransferase (EC 2.1.1.245), carbon-monoxide dehydrogenase (ferredoxin) (EC 1.2.7.4) and CO-methylating acetyl-CoA synthase (EC 2.3.1.169) form together the acetyl-CoA decarbonylase/synthase complex that catalyses the demethylation of acetyl-CoA in a reaction that also forms CO2); Archaeoglobus fulgidus [Dai 1998]
- acetyl-CoA decarbonylase/synthase complex (5-methyltetrahydrosarcinapterin:corrinoid/iron-sulfur protein Co-methyltransferase (EC 2.1.1.245), carbon-monoxide dehydrogenase (ferredoxin) (EC 1.2.7.4) and CO-methylating acetyl-CoA synthase (EC 2.3.1.169) form together the acetyl-CoA decarbonylase/synthase complex that catalyses the demethylation of acetyl-CoA in a reaction that also forms CO2); Archaeoglobus fulgidus [Dai 1998]
- C/Fe-S enzyme; Methanosarcina thermophila [Maupin-Furlow 1996]
- CdhD1; Methanosarcina thermophila [Maupin-Furlow 1996]
- CH3-H4pteridine:cob(I)amide-protein methyltransferase; Methanosarcina barkeri [Grahame 1996]
- methyltetrahydrofolate:corrinoid/iron-sulfur protein methyltransferase; Moorella thermoacetica [Seravalli 1999]
- MeTr; Moorella thermoacetica [Seravalli 1999]

References:
[Seravalli 1999] Seravalli, J.; Zhao, S.; Ragsdale, S.W. Mechanism of transfer of the methyl group from (6S)-methyltetrahydrofolate to the corrinoid/iron-sulfur protein catalyzed by the methyltransferase from Clostridium thermoaceticum: a key step in the Wood-Ljungdahl pathway of acetyl-CoA synthesis (1999), Biochemistry, 38, 5728-5735.
[Maupin-Furlow 1996] Maupin-Furlow, J.; Ferry, J. Characterization of the cdhD and cdhE genes encoding subunits of the corrinoid/iron-sulfur enzyme of the CO dehydrogenase complex from Methanosarcina thermophila (1996), J. Bacteriol., 178, 340-346.
[Grahame 1996] Grahame, D.; DeMoll, E. Partial reactions catalyzed by protein components of the acetyl-CoA decarbonylase synthase enzyme complex from Methanosarcina barkeri (1996), J. Biol. Chem., 271, 8352-8358.
[Dai 1998] Dai, Y.R.; Reed, D.W.; Millstein, J.H.; Hartzell, P.L.; Grahame, D.A.; DeMoll, E. Acetyl-CoA decarbonylase/synthase complex from Archaeoglobus fulgidus (1998), Arch. Microbiol., 169, 525-529.